Source: MetaCyc pathway diagram

Processes:
1. (S)-propane-1,2-diol => H2O + 1-propanal
   catalysed by: propanediol dehydratase (PduC, PduD, PduE) (needs or is activated by adenosylcobalamin, K+) (inhibited by glycolaldehyde)
2. NAD+ + coenzyme A + 1-propanal <=> NADH + propanoyl-CoA + H+
   catalysed by: acetaldehyde dehydrogenase; HsaG; PduP; TesF
3. propanoyl-CoA + phosphate <=> propanoyl phosphate + coenzyme A
   catalysed by: Pta; PduL
4. ADP + propanoyl phosphate <=> ATP + propanoate
   catalysed by: AckA; PduW; TdcD
5. H+ + 1-propanal + NADH <=> NAD+ + propan-1-ol
   catalysed by: PduQ; YLL056C (inhibited by Cu2+, Ni2+, Zn2+, Fe3+, Ca2+, Mn2+)

Pathway name: (S)-propane-1,2-diol degradation

Identifier: PWY-7013
